# ENPP1
Organism: Homo sapiens
Protein name: Ectonucleotide pyrophosphatase/phosphodiesterase family member 1

Receptors in cell-cell communication lists:
INSR (Insulin receptor): listed by NicheNet v2, OmniPath ligrecextra; inhibition; PMID 11289049, 10615944